Relations of Homo sapiens URI1 in Comparative Toxicogenomics Database, through Pathway Commons
Pathway Commons computed the links between genes from records about chemicals. Many just mean that two genes share a chemical or a treatment in the cited papers.

URI1 has its expression controlled by NOG [PMID 27188386].
URI1 has its state changed by OGA.
URI1 is affected by Arsenic Trioxide [PMID 22521957]; N(alpha)-methyl-L-tryptophan [PMID 31054353]; all-trans-retinoic acid [PMID 33167477]; aristolochic acid A [PMID 33212167]; benzo[a]pyrene diol epoxide I [PMID 19150397, 20018196]; bisphenol A [PMID 28505145, 31601247]; caffeine [PMID 35688186]; cobalt dichloride [PMID 19376846]; coumarin [PMID 35688186]; dicrotophos [PMID 28302478]; dorsomorphin [PMID 27188386]; enzyme inhibitor [PMID 23301498]; formaldehyde [PMID 20655997]; fulvestrant [PMID 31601247]; hexadecanoic acid [PMID 28073184]; leflunomide [PMID 28988120]; methyl methanesulfonate [PMID 23649840]; methylparaben [PMID 31745603]; phenylmercury acetate [PMID 26272509, 27188386]; quercetin [PMID 35688186]; silicon dioxide [PMID 25351596]; sunitinib [PMID 31533062]; temozolomide [PMID 31758290]; valproic acid [PMID 23179753, 25979313, 27188386, 29154799].